A KEGG ortholog group

Name of this ortholog: dibenzothiophene sulfone monooxygenase
KEGG ortholog K22220
Symbol: dszA
EC: 1.14.14.22
